Reaction: Arachidonyl-CoA + Palmitoyllysophosphatidylcholine <-> Coenzyme A + 1-Palmitoyl-2-arachidonyl-sn-glycero-3-phosphocholine (SABIO-RK)

Homo sapiens: 1-acylglycerophosphocholine O-acyltransferase (EC 2.3.1.23), LPCAT3 (Q6P1A2). Source: Identification and characterization of a major liver lysophosphatidylcholine acyltransferase (PMID 18195019).
  - Arachidonyl-CoA + Palmitoyllysophosphatidylcholine => Coenzyme A + 1-Palmitoyl-2-arachidonyl-sn-glycero-3-phosphocholine; tissue liver; recombinant; pH 7.5, 23 °C; concentration(unknown compound) 0.05 mg/ml, Km(Arachidonyl-CoA) 7.156e-05 M, concentration(Arachidonyl-CoA) 0 to 0.0004 M, concentration(Palmitoyllysophosphatidylcholine) 2e-05 M, Vmax/Km(Arachidonyl-CoA) 1.45 l g^-1 s^-1, Vmax 0.0001041 mol s^-1 g^-1
  - Arachidonyl-CoA + Palmitoyllysophosphatidylcholine => 1-Palmitoyl-2-arachidonyl-sn-glycero-3-phosphocholine + Coenzyme A; tissue liver; recombinant; pH 7.5, 23 °C; concentration(unknown compound) 0.05 mg/ml, Vmax/Km(Palmitoyllysophosphatidylcholine) 1.467 l g^-1 s^-1, concentration(Arachidonyl-CoA) 2e-05 M, Vmax 0.0001061 mol s^-1 g^-1, concentration(Palmitoyllysophosphatidylcholine) 0 to 0.0004 M, Km(Palmitoyllysophosphatidylcholine) 7.219e-05 M
Homo sapiens: 1-acylglycerophosphocholine O-acyltransferase (EC 2.3.1.23), LPCAT3 (Q6P1A2). Source: Characterization of human lysophospholipid acyltransferase 3 (PMID 19351971).
  - Arachidonyl-CoA + Palmitoyllysophosphatidylcholine => Coenzyme A + 1-Palmitoyl-2-arachidonyl-sn-glycero-3-phosphocholine; rate law Hill Cooperativity; recombinant; pH 7.4, 28 °C; concentration(Arachidonyl-CoA) 1e-05 to 0.00013 M, Vmax 8.817e-06 mol s^-1 g^-1, concentration(Palmitoyllysophosphatidylcholine) 5e-05 M, Vmax/S_half(Arachidonyl-CoA) 158.3 s^-1 g^-1, Hill coefficient(Arachidonyl-CoA) 2, S_half(Arachidonyl-CoA) 5.58e-05 M, concentration(unknown compound) 0.01 mg/ml
  - Palmitoyllysophosphatidylcholine + Arachidonyl-CoA => 1-Palmitoyl-2-arachidonyl-sn-glycero-3-phosphocholine + Coenzyme A; rate law Hill Cooperativity; recombinant; pH 7.4, 37 °C; Hill coefficient(Arachidonyl-CoA) 2, concentration(Palmitoyllysophosphatidylcholine) 5e-05 M, concentration(Arachidonyl-CoA) 1e-05 to 0.00013 M, concentration(unknown compound) 0.01 mg/ml, Vmax 1.367e-06 mol s^-1 g^-1, S_half(Arachidonyl-CoA) 0.000245 M, Vmax/S_half(Arachidonyl-CoA) 5 s^-1 g^-1
Saccharomyces cerevisiae: 1-acylglycerophosphocholine O-acyltransferase (EC 2.3.1.23), ALE1 (Q08548). Source: Identification of a novel lysophospholipid acyltransferase in Saccharomyces cerevisiae (PMID 17726007).
  - Arachidonyl-CoA + Palmitoyllysophosphatidylcholine => Coenzyme A + 1-Palmitoyl-2-arachidonyl-sn-glycero-3-phosphocholine; rate law Michaelis-Menten; recombinant; pH 7.4, 28 °C; Vmax/Km(Arachidonyl-CoA) 866.7 s^-1 g^-1, concentration(Arachidonyl-CoA) 1e-06 to 0.00011 M, Km(Arachidonyl-CoA) 1.1e-05 M, concentration(Palmitoyllysophosphatidylcholine) 5e-05 M, concentration(unknown compound) 0.03 mg/ml, Vmax 9.667e-07 mol s^-1 g^-1